S-methyl-5'-thioadenosine degradation III

Source: MetaCyc pathway diagram

Identifier: PWY-6753

Processes:
1. H2O + S-methyl-5'-thioadenosine + H+ => ammonium + S-methyl-5'-thioinosine
   catalysed by: MtaD; adenosine deaminase
2. S-methyl-5'-thioinosine + phosphate => hypoxanthine + 5-MTR-1-P
   catalysed by: purine nucleoside phosphorylase; S-methyl-5'-thioinosine phosphorylase
